MNXR180488: Imidazole Glycerol Phosphate Synthase

Reaction: 5-amino-1-(5-phospho-beta-D-ribosyl)imidazole-4-carboxamide + 3-(imidazol-4-yl)-2-oxopropyl phosphate + H(+) + L-glutamate + H2O = 5-[(5-phospho-1-deoxy-D-ribulos-1-ylimino)methylamino]-1-(5-phospho-beta-D-ribosyl)imidazole-4-carboxamide + L-glutamine
Mass and charge balanced.
Compounds:
- 5-amino-1-(5-phospho-beta-D-ribosyl)imidazole-4-carboxamide (MNXM1103365; chebi:58475), C9H13N4O8P, charge -2, SMILES NC(=O)C1=C(N)N([C@@H]2O[C@H](COP(=O)([O-])[O-])[C@@H](O)[C@H]2O)C=N1
- 3-(imidazol-4-yl)-2-oxopropyl phosphate (MNXM1456; chebi:57766), C6H7N2O5P, charge -2, SMILES O=C(COP(=O)([O-])[O-])CC1=CNC=N1
- H(+) (MNXM1; mnx:PROTON), H, charge 1, SMILES [H+]
- L-glutamate (MNXM741173; chebi:29985), C5H8NO4, charge -1, SMILES [NH3+][C@@H](CCC(=O)[O-])C(=O)[O-]
- H2O (WATER; mnx:WATER), H2O, charge 0, SMILES [H]O[H]
- 5-[(5-phospho-1-deoxy-D-ribulos-1-ylimino)methylamino]-1-(5-phospho-beta-D-ribosyl)imidazole-4-carboxamide (MNXM1408; chebi:58525), C15H21N5O15P2, charge -4, SMILES NC(=O)C1=C(NC=NCC(=O)[C@H](O)[C@H](O)COP(=O)([O-])[O-])N([C@@H]2O[C@H](COP(=O)([O-])[O-])[C@@H](O)[C@H]2O)C=N1
- L-glutamine (MNXM37; chebi:58359), C5H10N2O3, charge 0, SMILES NC(=O)CC[C@H]([NH3+])C(=O)[O-]
EC numbers: 2.4.2.-; 4.2.1.19 (imidazoleglycerol-phosphate dehydratase)

The same reaction in each source database:
- ModelSEED rxn33998 (Imidazole Glycerol Phosphate Synthase; JM_Cre_386): Glutamine + phosphoribulosylformimino-AICAR-phosphate = H2O + L-Glutamate + H+ + imidazole acetol-phosphate + AICAR
